plata_orig_xml (BioModels MODEL2408040005): Lipids FattyAcidSynthesis
Organism: an unnamed organism
99 reactions and 37 genes.

reaction | equation | compartment | EC | gene rule | PMID
glycerol-3-phosphate dehydrogenase (NAD+) | Dihydroxyacetone_phosphate + H + Nicotinamide adenine dinucleotide reduced → Glycerol 3 phosphate + NAD+ | apicoplast | 1.1.1.8 | PF11_0157 | -
glycerol-3-phosphate O-acyltransferase | Dodecanoyl ACP n C120ACP + Glycerol 3 phosphate → 1 dodecanoyl sn glycerol 3 phosphate + acyl carrier protein | apicoplast | 2.3.1.15 | (PF13_0100) or (PFL0620c) | -
1-acylglycerol-3-phosphate O-acyltransferase | 1 dodecanoyl sn glycerol 3 phosphate + Dodecanoyl ACP n C120ACP → acyl carrier protein + 1 2 didodecanoyl sn glycerol 3 phosphate | apicoplast | 2.3.1.51 | PF14_0421 | -
[acyl-carrier-protein] S-malonyltransferase | acyl carrier protein + Malonyl_CoA ⇌ Coenzyme_A + Malonyl acyl carrier protein | apicoplast | 2.3.1.39 | PF13_0066 | -
FACOAL100t2pp[ap] | ATP + Coenzyme_A + Decanoate n C100 → AMP + Decanoyl CoA n C100CoA + Diphosphate | apicoplast | 6.2.1.3 | (MAL13P1_485) or (PF07_0129) or (PF14_0751) or (PF14_0761) or (PFB0685c) or (PFB0695c) or (PFC0050c) or (PFD0085c) or (PFE1250w) or (PFF0945c) or (PFL1880w) or (PFL2570w) or (PFL0035c) | -
FACOAL120t2pp[ap] | ATP + Coenzyme_A + Dodecanoate n C120 → AMP + Dodecanoyl CoA n C120CoA + Diphosphate | apicoplast | 6.2.1.3 | (MAL13P1_485) or (PF07_0129) or (PF14_0751) or (PF14_0761) or (PFB0685c) or (PFB0695c) or (PFC0050c) or (PFD0085c) or (PFE1250w) or (PFF0945c) or (PFL1880w) or (PFL2570w) or (PFL0035c) | -
FACOAL140t2pp[ap] | ATP + Coenzyme_A + tetradecanoate n C140 → AMP + Diphosphate + Tetradecanoyl CoA n C140CoA | apicoplast | 6.2.1.3 | (MAL13P1_485) or (PF07_0129) or (PF14_0751) or (PF14_0761) or (PFB0685c) or (PFB0695c) or (PFC0050c) or (PFD0085c) or (PFE1250w) or (PFF0945c) or (PFL1880w) or (PFL2570w) or (PFL0035c) | -
FACOAL141t2pp[ap] | ATP + Coenzyme_A + tetradecenoate n C141 → AMP + Diphosphate + Tetradecenoyl CoA n C141CoA | apicoplast | 6.2.1.3 | (MAL13P1_485) or (PF07_0129) or (PF14_0751) or (PF14_0761) or (PFB0685c) or (PFB0695c) or (PFC0050c) or (PFD0085c) or (PFE1250w) or (PFF0945c) or (PFL1880w) or (PFL2570w) or (PFL0035c) | -
FACOAL160t2pp[ap] | ATP + Coenzyme_A + Hexadecanoate n C160 → AMP + Palmitoyl CoA n C160CoA + Diphosphate | apicoplast | 6.2.1.3 | (MAL13P1_485) or (PF07_0129) or (PF14_0751) or (PF14_0761) or (PFB0685c) or (PFB0695c) or (PFC0050c) or (PFD0085c) or (PFE1250w) or (PFF0945c) or (PFL1880w) or (PFL2570w) or (PFL0035c) | -
FACOAL161t2pp[ap] | ATP + Coenzyme_A + Hexadecenoate n C161 → AMP + Hexadecenoyl CoA n C161CoA + Diphosphate | apicoplast | 6.2.1.3 | (MAL13P1_485) or (PF07_0129) or (PF14_0751) or (PF14_0761) or (PFB0685c) or (PFB0695c) or (PFC0050c) or (PFD0085c) or (PFE1250w) or (PFF0945c) or (PFL1880w) or (PFL2570w) or (PFL0035c) | -
FACOAL180t2pp[ap] | ATP + Coenzyme_A + octadecanoate n C180 → AMP + Diphosphate + Stearoyl CoA n C180CoA | apicoplast | 6.2.1.3 | (MAL13P1_485) or (PF07_0129) or (PF14_0751) or (PF14_0761) or (PFB0685c) or (PFB0695c) or (PFC0050c) or (PFD0085c) or (PFE1250w) or (PFF0945c) or (PFL1880w) or (PFL2570w) or (PFL0035c) | -
FACOAL181t2pp[ap] | ATP + Coenzyme_A + octadecenoate n C181 → AMP + Octadecenoyl CoA n C181CoA + Diphosphate | apicoplast | 6.2.1.3 | (MAL13P1_485) or (PF07_0129) or (PF14_0751) or (PF14_0761) or (PFB0685c) or (PFB0695c) or (PFC0050c) or (PFD0085c) or (PFE1250w) or (PFF0945c) or (PFL1880w) or (PFL2570w) or (PFL0035c) | -
FACOAL60t2pp[ap] | ATP + Coenzyme_A + Hexanoate n C60 → AMP + Hexanoyl CoA n C60CoA + Diphosphate | apicoplast | 6.2.1.3 | (MAL13P1_485) or (PF07_0129) or (PF14_0751) or (PF14_0761) or (PFB0685c) or (PFB0695c) or (PFC0050c) or (PFD0085c) or (PFE1250w) or (PFF0945c) or (PFL1880w) or (PFL2570w) or (PFL0035c) | -
FACOAL80t2pp[ap] | ATP + Coenzyme_A + octanoate n C80 → AMP + Octanoyl CoA n C80CoA + Diphosphate | apicoplast | 6.2.1.3 | (MAL13P1_485) or (PF07_0129) or (PF14_0751) or (PF14_0761) or (PFB0685c) or (PFB0695c) or (PFC0050c) or (PFD0085c) or (PFE1250w) or (PFF0945c) or (PFL1880w) or (PFL2570w) or (PFL0035c) | -
PDH[ap] | Coenzyme_A + NAD+ + Pyruvate → Acetyl_CoA + CO2 + Nicotinamide adenine dinucleotide reduced | apicoplast | 1.2.4.1, 2.3.1.12, 1.8.1.4 | ((PF11_0256) or (PF14_0441)) and (PF10_0407) and (PFC0170c) and ((PF08_0066) or (PFL1550w)) | -
fatty-acid synthase | Acetyl_CoA + 8 H + 3 Malonyl_CoA + 6 Nicotinamide adenine dinucleotide phosphate reduced → 3 CO2 + 4 Coenzyme_A + 2 H2O + 6 NADP+ + octanoate n C80 | apicoplast | 2.3.1.85 | (PFB0505c) or (PFI1125c) | -
fatty-acid synthase | 3 H + Malonyl_CoA + 2 Nicotinamide adenine dinucleotide phosphate reduced + octanoate n C80 → CO2 + Coenzyme_A + Decanoate n C100 + H2O + 2 NADP+ | apicoplast | 2.3.1.85 | (PFB0505c) or (PFI1125c) | -
fatty-acid synthase | Decanoate n C100 + 3 H + Malonyl_CoA + 2 Nicotinamide adenine dinucleotide phosphate reduced → CO2 + Coenzyme_A + Dodecanoate n C120 + H2O + 2 NADP+ | apicoplast | 2.3.1.85 | (PFB0505c) or (PFI1125c) | -
fatty-acid synthase | Dodecanoate n C120 + 3 H + Malonyl_CoA + 2 Nicotinamide adenine dinucleotide phosphate reduced → CO2 + Coenzyme_A + H2O + 2 NADP+ + tetradecanoate n C140 | apicoplast | 2.3.1.85 | (PFB0505c) or (PFI1125c) | -
fatty-acid synthase | 3 H + Malonyl_CoA + 2 Nicotinamide adenine dinucleotide phosphate reduced + tetradecanoate n C140 → CO2 + Coenzyme_A + H2O + Hexadecanoate n C160 + 2 NADP+ | apicoplast | 2.3.1.85 | (PFB0505c) or (PFI1125c) | -
fatty-acid synthase | 3 H + Hexadecanoate n C160 + Malonyl_CoA + 2 Nicotinamide adenine dinucleotide phosphate reduced → CO2 + Coenzyme_A + H2O + 2 NADP+ + octadecanoate n C180 | apicoplast | 2.3.1.85 | (PFB0505c) or (PFI1125c) | -
fatty-acid synthase | 9 H + 3 Malonyl_CoA + 6 Nicotinamide adenine dinucleotide phosphate reduced + octadecanoate n C180 → 3 CO2 + 3 Coenzyme_A + 3 H2O + 6 NADP+ + tetracosanoate n C240 | apicoplast | 2.3.1.85 | (PFB0505c) or (PFI1125c) | -
fatty-acid synthase | 3 H + Malonyl_CoA + 2 Nicotinamide adenine dinucleotide phosphate reduced + tetracosanoate n C240 → CO2 + Coenzyme_A + H2O + hexacosanoate n C260 + 2 NADP+ | apicoplast | 2.3.1.85 | (PFB0505c) or (PFI1125c) | -
beta-ketoacyl-acyl-carrier-protein synthase III | Acetyl_CoA + H + Malonyl acyl carrier protein → Acetoacetyl_ACP + CO2 + Coenzyme_A | apicoplast | 2.3.1.180 | PFB0505c | -
3OAR40[ap] | Acetoacetyl_ACP + H + Nicotinamide adenine dinucleotide phosphate reduced → 3R 3 Hydroxyacyl acyl carrier protein + NADP+ | apicoplast | 1.1.1.100 | PFI1125c | -
Crotonoyl-[acyl-carrier-protein] hydratase | 3R 3 Hydroxyacyl acyl carrier protein → But 2 enoyl acyl carrier protein + H2O | apicoplast | 4.2.1.58 | PF13_0128 | -
enoyl-[acyl-carrier-protein] reductase (NADH) | But 2 enoyl acyl carrier protein + H + Nicotinamide adenine dinucleotide reduced → Butyryl ACP n C40ACP + NAD+ | apicoplast | 1.3.1.9 | PFF0730c | -
3OAS60[ap] | Butyryl ACP n C40ACP + H + Malonyl acyl carrier protein → acyl carrier protein + Acetoacetyl_ACP + CO2 | apicoplast | 2.3.1.41 | PFF1275c | -
ACCOAC[ap] | Acetyl_CoA + ATP + Bicarbonate → ADP + H + Malonyl_CoA + Phosphate | apicoplast | 6.4.1.2 | (PF14_0664) and (PF14_0573) and (PF10_0409) | -
beta-ketoacyl-acyl-carrier-protein synthase I | H + Malonyl acyl carrier protein + Octanoyl ACP n C80ACP → 3 Oxodecanoyl acyl carrier protein + acyl carrier protein + CO2 | apicoplast | 2.3.1.41 | (PFB0505c) or (PFF1275c) | -
3-oxoacyl-[acyl-carrier-protein] reductase | 3 Oxodecanoyl acyl carrier protein + H + Nicotinamide adenine dinucleotide phosphate reduced ⇌ R 3 Hydroxydecanoyl acyl carrier protein + NADP+ | apicoplast | 1.1.1.100 | PFI1125c | -
3-Hydroxydecanoyl-[acyl-carrier-protein] dehydratase | R 3 Hydroxydecanoyl acyl carrier protein → H2O + trans Dec 2 enoyl acyl carrier protein | apicoplast | 4.2.1.60 | PF13_0128 | -
enoyl-[acyl-carrier-protein] reductase (NADH) | H + Nicotinamide adenine dinucleotide reduced + trans Dec 2 enoyl acyl carrier protein → Decanoyl ACP n C100ACP + NAD+ | apicoplast | 1.3.1.9 | PFF0730c | -
beta-ketoacyl-acyl-carrier-protein synthase I | Decanoyl ACP n C100ACP + H + Malonyl acyl carrier protein → 3 Oxododecanoyl acyl carrier protein + acyl carrier protein + CO2 | apicoplast | 2.3.1.41 | (PFB0505c) or (PFF1275c) | -
3-oxoacyl-[acyl-carrier-protein] reductase | 3 Oxododecanoyl acyl carrier protein + H + Nicotinamide adenine dinucleotide phosphate reduced ⇌ R 3 Hydroxydodecanoyl acyl carrier protein + NADP+ | apicoplast | 1.1.1.100 | PFI1125c | -
3-Hydroxypalmitoyl-[acyl-carrier-protein] dehydratase | R 3 Hydroxydodecanoyl acyl carrier protein → H2O + trans Dodec 2 enoyl acyl carrier protein | apicoplast | 4.2.1.61 | PF13_0128 | -
enoyl-[acyl-carrier-protein] reductase (NADH) | H + Nicotinamide adenine dinucleotide reduced + trans Dodec 2 enoyl acyl carrier protein → Dodecanoyl ACP n C120ACP + NAD+ | apicoplast | 1.3.1.9 | PFF0730c | -
beta-ketoacyl-acyl-carrier-protein synthase I | Dodecanoyl ACP n C120ACP + H + Malonyl acyl carrier protein → 3 Oxotetradecanoyl acyl carrier protein + acyl carrier protein + CO2 | apicoplast | 2.3.1.41 | (PFB0505c) or (PFF1275c) | -
3-oxoacyl-[acyl-carrier-protein] reductase | 3 Oxotetradecanoyl acyl carrier protein + H + Nicotinamide adenine dinucleotide phosphate reduced ⇌ R 3 Hydroxytetradecanoyl acyl carrier protein + NADP+ | apicoplast | 1.1.1.100 | PFI1125c | -
3-Hydroxypalmitoyl-[acyl-carrier-protein] dehydratase | R 3 Hydroxytetradecanoyl acyl carrier protein → H2O + trans Tetradec 2 enoyl acyl carrier protein | apicoplast | 4.2.1.61 | PF13_0128 | -
enoyl-[acyl-carrier-protein] reductase (NADH) | H + Nicotinamide adenine dinucleotide reduced + trans Tetradec 2 enoyl acyl carrier protein → Myristoyl ACP n C140ACP + NAD+ | apicoplast | 1.3.1.9 | PFF0730c | -
beta-ketoacyl-acyl-carrier-protein synthase I | H + Malonyl acyl carrier protein + Myristoyl ACP n C140ACP → 3 Oxohexadecanoyl acyl carrier protein + acyl carrier protein + CO2 | apicoplast | 2.3.1.41 | (PFB0505c) or (PFF1275c) | -
3-oxoacyl-[acyl-carrier-protein] reductase | 3 Oxohexadecanoyl acyl carrier protein + H + Nicotinamide adenine dinucleotide phosphate reduced ⇌ R 3 hydroxypalmitoyl acyl carrier protein + NADP+ | apicoplast | 1.1.1.100 | PFI1125c | -
3-Hydroxypalmitoyl-[acyl-carrier-protein] dehydratase | R 3 hydroxypalmitoyl acyl carrier protein → H2O + trans Hexadec 2 enoyl acyl carrier protein | apicoplast | 4.2.1.61 | PF13_0128 | -
enoyl-[acyl-carrier-protein] reductase (NADH) | H + Nicotinamide adenine dinucleotide reduced + trans Hexadec 2 enoyl acyl carrier protein → NAD+ + Palmitoyl ACP n C160ACP | apicoplast | 1.3.1.9 | PFF0730c | -
beta-ketoacyl-acyl-carrier-protein synthase I | H + Malonyl acyl carrier protein + Palmitoyl ACP n C160ACP → 3 Oxooctadecanoyl acyl carrier protein + acyl carrier protein + CO2 | apicoplast | 2.3.1.41 | (PFB0505c) or (PFF1275c) | -
3-oxoacyl-[acyl-carrier-protein] reductase | 3 Oxooctadecanoyl acyl carrier protein + H + Nicotinamide adenine dinucleotide phosphate reduced ⇌ R 3 Hydroxyoctadecanoyl acyl carrier protein + NADP+ | apicoplast | 1.1.1.100 | PFI1125c | -
3-Hydroxypalmitoyl-[acyl-carrier-protein] dehydratase | R 3 Hydroxyoctadecanoyl acyl carrier protein → H2O + trans octadec 2 enoyl acyl carrier protein | apicoplast | 4.2.1.61 | PF13_0128 | -
enoyl-[acyl-carrier-protein] reductase (NADH) | H + Nicotinamide adenine dinucleotide reduced + trans octadec 2 enoyl acyl carrier protein → NAD+ + Octadecanoyl ACP n C180ACP | apicoplast | 1.3.1.9 | PFF0730c | -
1-acylglycerol-3-phosphate O-acyltransferase | 1 octadecanoyl sn glycerol 3 phosphate + Octadecanoyl ACP n C180ACP → acyl carrier protein + 1 2 dioctadecanoyl sn glycerol 3 phosphate | apicoplast | 2.3.1.51 | PF14_0421 | -
glycerol-3-phosphate O-acyltransferase | Glycerol 3 phosphate + Octadecanoyl ACP n C180ACP → 1 octadecanoyl sn glycerol 3 phosphate + acyl carrier protein | apicoplast | 2.3.1.15 | (PF13_0100) or (PFL0620c) | -
1-acylglycerol-3-phosphate O-acyltransferase | 1 hexadecanoyl sn glycerol 3 phosphate + Palmitoyl ACP n C160ACP → acyl carrier protein + 1 2 dihexadecanoyl sn glycerol 3 phosphate | apicoplast | 2.3.1.51 | PF14_0421 | -
glycerol-3-phosphate O-acyltransferase | Glycerol 3 phosphate + Palmitoyl ACP n C160ACP → 1 hexadecanoyl sn glycerol 3 phosphate + acyl carrier protein | apicoplast | 2.3.1.15 | (PF13_0100) or (PFL0620c) | -
1-acylglycerol-3-phosphate O-acyltransferase | 1 tetradecanoyl sn glycerol 3 phosphate + Myristoyl ACP n C140ACP → acyl carrier protein + 1 2 ditetradecanoyl sn glycerol 3 phosphate | apicoplast | 2.3.1.51 | PF14_0421 | -
glycerol-3-phosphate O-acyltransferase | Glycerol 3 phosphate + Myristoyl ACP n C140ACP → 1 tetradecanoyl sn glycerol 3 phosphate + acyl carrier protein | apicoplast | 2.3.1.15 | (PF13_0100) or (PFL0620c) | -
3-Hydroxydecanoyl-[acyl-carrier-protein] dehydratase | trans Dec 2 enoyl acyl carrier protein ⇌ cis dec 3 enoyl acyl carrier protein n C101 | apicoplast | 4.2.1.60 | PF13_0128 | -
beta-ketoacyl-acyl-carrier-protein synthase I | cis dec 3 enoyl acyl carrier protein n C101 + H + Malonyl acyl carrier protein → 3 oxo cis dodec 5 enoyl acyl carrier protein + acyl carrier protein + CO2 | apicoplast | 2.3.1.41 | (PFB0505c) or (PFF1275c) | -
3-oxoacyl-[acyl-carrier-protein] reductase | 3 oxo cis dodec 5 enoyl acyl carrier protein + H + Nicotinamide adenine dinucleotide phosphate reduced → R 3 hydroxy cis dodec 5 enoyl acyl carrier protein + NADP+ | apicoplast | 1.1.1.100 | PFI1125c | -
3-Hydroxypalmitoyl-[acyl-carrier-protein] dehydratase | R 3 hydroxy cis dodec 5 enoyl acyl carrier protein → H2O + trans 3 cis 5 dodecenoyl acyl carrier protein | apicoplast | 4.2.1.61 | PF13_0128 | -
enoyl-[acyl-carrier-protein] reductase (NADH) | H + Nicotinamide adenine dinucleotide reduced + trans 3 cis 5 dodecenoyl acyl carrier protein → cis dodec 5 enoyl acyl carrier protein n C121 + NAD+ | apicoplast | 1.3.1.9 | PFF0730c | -
beta-ketoacyl-acyl-carrier-protein synthase I | cis dodec 5 enoyl acyl carrier protein n C121 + H + Malonyl acyl carrier protein → 3 oxo cis myristol 7 eoyl acyl carrier protein + acyl carrier protein + CO2 | apicoplast | 2.3.1.41 | (PFB0505c) or (PFF1275c) | -
3-oxoacyl-[acyl-carrier-protein] reductase | 3 oxo cis myristol 7 eoyl acyl carrier protein + H + Nicotinamide adenine dinucleotide phosphate reduced → R 3 hydroxy cis myristol 7 eoyl acyl carrier protein + NADP+ | apicoplast | 1.1.1.100 | PFI1125c | -
3-Hydroxypalmitoyl-[acyl-carrier-protein] dehydratase | R 3 hydroxy cis myristol 7 eoyl acyl carrier protein → H2O + trans 3 cis 7 myristoleoyl acyl carrier protein | apicoplast | 4.2.1.61 | PF13_0128 | -
enoyl-[acyl-carrier-protein] reductase (NADH) | H + Nicotinamide adenine dinucleotide reduced + trans 3 cis 7 myristoleoyl acyl carrier protein → NAD+ + cis tetradec 7 enoyl acyl carrier protein n C141 | apicoplast | 1.3.1.9 | PFF0730c | -
beta-ketoacyl-acyl-carrier-protein synthase I | H + Malonyl acyl carrier protein + cis tetradec 7 enoyl acyl carrier protein n C141 → 3 oxo cis palm 9 eoyl acyl carrier protein + acyl carrier protein + CO2 | apicoplast | 2.3.1.41 | (PFB0505c) or (PFF1275c) | -
3-oxoacyl-[acyl-carrier-protein] reductase | 3 oxo cis palm 9 eoyl acyl carrier protein + H + Nicotinamide adenine dinucleotide phosphate reduced → R 3 hydroxy cis palm 9 eoyl acyl carrier protein + NADP+ | apicoplast | 1.1.1.100 | PFI1125c | -
3-Hydroxypalmitoyl-[acyl-carrier-protein] dehydratase | R 3 hydroxy cis palm 9 eoyl acyl carrier protein → H2O + trans 3 cis 9 palmitoleoyl acyl carrier protein | apicoplast | 4.2.1.61 | PF13_0128 | -
enoyl-[acyl-carrier-protein] reductase (NADH) | H + Nicotinamide adenine dinucleotide reduced + trans 3 cis 9 palmitoleoyl acyl carrier protein → cis hexadec 9 enoyl acyl carrier protein n C161 + NAD+ | apicoplast | 1.3.1.9 | PFF0730c | -
beta-ketoacyl-acyl-carrier-protein synthase I | H + cis hexadec 9 enoyl acyl carrier protein n C161 + Malonyl acyl carrier protein → 3 oxo cis vacc 11 enoyl acyl carrier protein + acyl carrier protein + CO2 | apicoplast | 2.3.1.41 | (PFB0505c) or (PFF1275c) | -
3-oxoacyl-[acyl-carrier-protein] reductase | 3 oxo cis vacc 11 enoyl acyl carrier protein + H + Nicotinamide adenine dinucleotide phosphate reduced → R 3 hydroxy cis vacc 11 enoyl acyl carrier protein + NADP+ | apicoplast | 1.1.1.100 | PFI1125c | -
3-Hydroxypalmitoyl-[acyl-carrier-protein] dehydratase | R 3 hydroxy cis vacc 11 enoyl acyl carrier protein → H2O + trans 3 cis 11 vacceoyl acyl carrier protein | apicoplast | 4.2.1.61 | PF13_0128 | -
enoyl-[acyl-carrier-protein] reductase (NADH) | H + Nicotinamide adenine dinucleotide reduced + trans 3 cis 11 vacceoyl acyl carrier protein → NAD+ + cis octadec 11 enoyl acyl carrier protein n C181 | apicoplast | 1.3.1.9 | PFF0730c | -
1-acylglycerol-3-phosphate O-acyltransferase | 1 octadec 11 enoyl sn glycerol 3 phosphate + cis octadec 11 enoyl acyl carrier protein n C181 → acyl carrier protein + 1 2 dioctadec 11 enoyl sn glycerol 3 phosphate | apicoplast | 2.3.1.51 | PF14_0421 | -
glycerol-3-phosphate O-acyltransferase | Glycerol 3 phosphate + cis octadec 11 enoyl acyl carrier protein n C181 → 1 octadec 11 enoyl sn glycerol 3 phosphate + acyl carrier protein | apicoplast | 2.3.1.15 | (PF13_0100) or (PFL0620c) | -
1-acylglycerol-3-phosphate O-acyltransferase | 1 hexadec 9 enoyl sn glycerol 3 phosphate + cis hexadec 9 enoyl acyl carrier protein n C161 → acyl carrier protein + 1 2 dihexadec 9 enoyl sn glycerol 3 phosphate | apicoplast | 2.3.1.51 | PF14_0421 | -
glycerol-3-phosphate O-acyltransferase | Glycerol 3 phosphate + cis hexadec 9 enoyl acyl carrier protein n C161 → 1 hexadec 9 enoyl sn glycerol 3 phosphate + acyl carrier protein | apicoplast | 2.3.1.15 | (PF13_0100) or (PFL0620c) | -
1-acylglycerol-3-phosphate O-acyltransferase | 1 tetradec 7 enoyl sn glycerol 3 phosphate + cis tetradec 7 enoyl acyl carrier protein n C141 → acyl carrier protein + 1 2 ditetradec 7 enoyl sn glycerol 3 phosphate | apicoplast | 2.3.1.51 | PF14_0421 | -
glycerol-3-phosphate O-acyltransferase | Glycerol 3 phosphate + cis tetradec 7 enoyl acyl carrier protein n C141 → 1 tetradec 7 enoyl sn glycerol 3 phosphate + acyl carrier protein | apicoplast | 2.3.1.15 | (PF13_0100) or (PFL0620c) | -
beta-ketoacyl-acyl-carrier-protein synthase I | H + Hexanoyl ACP n C60ACP + Malonyl acyl carrier protein → 3 Oxooctanoyl acyl carrier protein + acyl carrier protein + CO2 | apicoplast | 2.3.1.41 | (PFB0505c) or (PFF1275c) | -
3-oxoacyl-[acyl-carrier-protein] reductase | 3 Oxooctanoyl acyl carrier protein + H + Nicotinamide adenine dinucleotide phosphate reduced ⇌ R 3 Hydroxyoctanoyl acyl carrier protein + NADP+ | apicoplast | 1.1.1.100 | PFI1125c | -
Crotonoyl-[acyl-carrier-protein] hydratase | R 3 Hydroxyoctanoyl acyl carrier protein → H2O + trans Oct 2 enoyl acyl carrier protein | apicoplast | 4.2.1.58 | PF13_0128 | -
enoyl-[acyl-carrier-protein] reductase (NADH) | H + Nicotinamide adenine dinucleotide reduced + trans Oct 2 enoyl acyl carrier protein → NAD+ + Octanoyl ACP n C80ACP | apicoplast | 1.3.1.9 | PFF0730c | -
KAS14[ap] | H + Malonyl acyl carrier protein + acACP → acyl carrier protein + Acetoacetyl_ACP + CO2 | apicoplast | 2.3.1.41 | PFF1275c | -
pyruvate kinase | ADP + H + Phosphoenolpyruvate → ATP + Pyruvate | apicoplast | 2.7.1.40 | PF10_0363 | -
3-oxoacyl-[acyl-carrier-protein] reductase | 3 Oxohexanoyl acyl carrier protein + H + Nicotinamide adenine dinucleotide phosphate reduced ⇌ R 3 Hydroxyhexanoyl acyl carrier protein + NADP+ | apicoplast | 1.1.1.100 | PFI1125c | -
Crotonoyl-[acyl-carrier-protein] hydratase | R 3 Hydroxyhexanoyl acyl carrier protein → H2O + trans Hex 2 enoyl acyl carrier protein | apicoplast | 4.2.1.58 | PF13_0128 | -
enoyl-[acyl-carrier-protein] reductase (NADH) | H + Nicotinamide adenine dinucleotide reduced + trans Hex 2 enoyl acyl carrier protein → Hexanoyl ACP n C60ACP + NAD+ | apicoplast | 1.3.1.9 | PFF0730c | -
acetyl-CoA C-acyltransferase | Acetoacetyl_CoA + Coenzyme_A → 2 Acetyl_CoA | cytoplasm | 2.3.1.16 | PF14_0484 | -
acetyl-CoA C-acyltransferase | 3 Oxohexanoyl CoA + Coenzyme_A → Acetyl_CoA + Butanoyl_CoA | cytoplasm | 2.3.1.16 | PF14_0484 | -
acetyl-CoA C-acyltransferase | 3 Oxooctanoyl CoA + Coenzyme_A → Acetyl_CoA + Hexanoyl CoA n C60CoA | cytoplasm | 2.3.1.16 | PF14_0484 | -
acetyl-CoA C-acyltransferase | 3 Oxodecanoyl CoA + Coenzyme_A → Acetyl_CoA + Octanoyl CoA n C80CoA | cytoplasm | 2.3.1.16 | PF14_0484 | -
acetyl-CoA C-acyltransferase | 3 Oxododecanoyl CoA + Coenzyme_A → Acetyl_CoA + Decanoyl CoA n C100CoA | cytoplasm | 2.3.1.16 | PF14_0484 | -
acetyl-CoA C-acyltransferase | 3 Oxotetradecanoyl CoA + Coenzyme_A → Acetyl_CoA + Dodecanoyl CoA n C120CoA | cytoplasm | 2.3.1.16 | PF14_0484 | -
acetyl-CoA C-acyltransferase | 3 Oxohexadecanoyl CoA + Coenzyme_A → Acetyl_CoA + Tetradecanoyl CoA n C140CoA | cytoplasm | 2.3.1.16 | PF14_0484 | -
acetyl-CoA C-acyltransferase | 3 Oxooctadecanoyl CoA + Coenzyme_A → Acetyl_CoA + Palmitoyl CoA n C160CoA | cytoplasm | 2.3.1.16 | PF14_0484 | -
Pyruvate kinase | ADP + H + Phosphoenolpyruvate → ATP + Pyruvate | cytoplasm | 2.7.1.40 | PFF1300w | -
HCO3 equilibration reaction | CO2 + H2O → H + Bicarbonate | cytoplasm | 4.2.1.1 | PF11_0410 | -
PYK[ap]2 | H + Phosphoenolpyruvate + gdp → Pyruvate + gtp | apicoplast | 2.7.1.40 | PF10_0363 | -
Glycerol 3 phosphate dehydrogenase  NAD | Dihydroxyacetone_phosphate + H + Nicotinamide adenine dinucleotide reduced → Glycerol 3 phosphate + NAD+ | cytoplasm | 1.1.1.8 | (PFL0780w) or (PF11_0157) | -

Genes: PF11_0157, PF10_0363, PFI1125c, PFB0505c, PFF1275c, PF14_0421, PFF0730c, PF13_0100, PFL0620c, PF13_0066, PF13_0128, PF14_0484, PF14_0664, PF14_0573, PF10_0409, PFF1300w, PF11_0410, MAL13P1_485, PF07_0129, PF14_0751, PF14_0761, PFB0685c, PFB0695c, PFC0050c, PFD0085c, PFE1250w, PFF0945c, PFL1880w, PFL2570w, PFL0035c, PF11_0256, PF14_0441, PF10_0407, PFC0170c, PF08_0066, PFL1550w, PFL0780w